Ortholog: Autographiviridae internal virion protein Gp15
KEGG ortholog K26941
Symbol: gp15

[Pathways]
  Virion - Bacteriophages T4 and T7 (map03259)

[Functional classification]
  KEGG Orthology (KO) > Brite Hierarchies > Viral protein families > Viral proteins
  Viral proteins > dsDNA viruses (phages) > Escherichia phage

[References]
  Dunn JJ and Studier FW. Complete nucleotide sequence of bacteriophage T7 DNA and the locations of T7 genetic elements. J Mol Biol 166:477-535 (1983) PMID:6864790
  Chang CY et al. Gp15 and gp16 cooperate in translocating bacteriophage T7 DNA into the infected cell. Virology 398:176-86 (2010) doi:10.1016/j.virol.2009.12.002
